A KEGG ortholog group

Functional classification:
KEGG Orthology (KO) > Not Included in Pathway or Brite > Unclassified: metabolism > Enzymes with EC numbers
Enzymes > 3. Hydrolases > 3.4  Acting on peptide bonds (peptidases) > 3.4.17  Metallocarboxypeptidases > 3.4.17.17  this ortholog

Name of this ortholog: tubulinyl-Tyr carboxypeptidase
KEGG ortholog K23355
Symbol: VASH
EC: 3.4.17.17

Genes in model organisms:
Homo sapiens (human): VASH1, VASH2
Mus musculus (house mouse): Vash2, Vash1
Rattus norvegicus (rat): Vash2, Vash1
Danio rerio (zebrafish): vash1, vash2

References:
Nieuwenhuis J et al. Vasohibins encode tubulin detyrosinating activity. Science 358:1453-1456 (2017) PMID:29146869
